CRX
Type: protein
Organism: Homo sapiens
Identifier: O43186
Protein name: Cone-rod homeobox protein

Curated causal relations that act on it:
SP1 (Transcription factor Sp1) up-regulates the activity of CRX by binding.
  Evidence (PMID 15781457; Homo sapiens): Zinc finger DNA-binding domains of both Sp1 and Sp3 interact with Crx. Sp4 and Sp1 produce much higher levels of transcriptional activation when co-transfected with Crx, they may additionally act by directly increasing the rate of transcriptional initiation by the general transcriptional apparatus through their activation domains.

SP4 (Transcription factor Sp4) up-regulates the activity of CRX by binding.
  Evidence (PMID 15781457; Homo sapiens): Sp4 directly binds Crx. Sp4 and Sp1 produce much higher levels of transcriptional activation when co-transfected with Crx, they may additionally act by directly increasing the rate of transcriptional initiation by the general transcriptional apparatus through their activation domains.

ATXN7 (Ataxin-7) down-regulates the activity of CRX by binding.
  Evidence (PMID 11580893; Mus musculus): We found that ataxin-7 and CRX colocalize and coimmunoprecipitate. We observed that polyglutamine-expanded ataxin-7 can dramatically suppress CRX transactivation.

FIZ1 (Flt3-interacting zinc finger protein 1) down-regulates the activity of CRX by binding.
  Evidence (PMID 12566383; Bos taurus): Interaction of Fiz1 and NRL-leucine zipper was validated by GST pulldown assays and co-immunoprecipitation from bovine retinal nuclear extracts. Fiz1 suppressed NRL- but not CRX-mediated transactivation of rhodopsin promoter activity in transiently transfected CV1 cells.